A mathematical model


Rules and equations
- d(V_membrane)/dt = (Istim - (i_Na + i_s + i_x1 + i_K1)) / C
- d(m)/dt = alpha_m * (1 - m) - beta_m * m
- d(h)/dt = alpha_h * (1 - h) - beta_h * h
- d(j)/dt = alpha_j * (1 - j) - beta_j * j
- d(Cai)/dt = (-0.01) * i_s / 1 + 0.07 * (0.0001 - Cai)
- d(d)/dt = alpha_d * (1 - d) - beta_d * d
- d(f)/dt = alpha_f * (1 - f) - beta_f * f
- d(x1)/dt = alpha_x1 * (1 - x1) - beta_x1 * x1
- i_Na = (g_Na * m^3 * h * j + g_Nac) * (V_membrane - E_Na)
- alpha_m = (-1) * (V_sodium_current_m_gate + 47) / (exp((-0.1) * (V_sodium_current_m_gate + 47)) - 1)
- beta_m = 40 * exp((-0.056) * (V_sodium_current_m_gate + 72))
- alpha_h = 0.126 * exp((-0.25) * (V_sodium_current_h_gate + 77))
- beta_h = 1.7 / (exp((-0.082) * (V_sodium_current_h_gate + 22.5)) + 1)
- alpha_j = 0.055 * exp((-0.25) * (V_sodium_current_j_gate + 78)) / (exp((-0.2) * (V_sodium_current_j_gate + 78)) + 1)
- beta_j = 0.3 / (exp((-0.1) * (V_sodium_current_j_gate + 32)) + 1)
- E_s = (-1) * (82.3 + 13.0287 * ln(Cai * 0.001))
- i_s = g_s * d * f * (V_membrane - E_s)
- alpha_d = 0.095 * exp((-(V_slow_inward_current_d_gate - 5)) / 100) / (1 + exp((-(V_slow_inward_current_d_gate - 5)) / 13.89))
- beta_d = 0.07 * exp((-(V_slow_inward_current_d_gate + 44)) / 59) / (1 + exp((V_slow_inward_current_d_gate + 44) / 20))
- alpha_f = 0.012 * exp((-(V_slow_inward_current_f_gate + 28)) / 125) / (1 + exp((V_slow_inward_current_f_gate + 28) / 6.67))
- beta_f = 0.0065 * exp((-(V_slow_inward_current_f_gate + 30)) / 50) / (1 + exp((-(V_slow_inward_current_f_gate + 30)) / 5))
- i_x1 = x1 * 0.008 * (exp(0.04 * (V_membrane + 77)) - 1) / exp(0.04 * (V_membrane + 35))
- alpha_x1 = 0.0005 * exp((V_time_dependent_outward_current_x1_gate + 50) / 12.1) / (1 + exp((V_time_dependent_outward_current_x1_gate + 50) / 17.5))
- beta_x1 = 0.0013 * exp((-(V_time_dependent_outward_current_x1_gate + 20)) / 16.67) / (1 + exp((-(V_time_dependent_outward_current_x1_gate + 20)) / 25))
- i_K1 = 0.0035 * (4 * (exp(0.04 * (V_membrane + 85)) - 1) / (exp(0.08 * (V_membrane + 53)) + exp(0.04 * (V_membrane + 53))) + 0.2 * (V_membrane + 23) / (1 - exp((-0.04) * (V_membrane + 23))))
- Istim = {IstimAmplitude if time >= IstimStart and time <= IstimEnd and time - IstimStart - floor((time - IstimStart) / IstimPeriod) * IstimPeriod <= IstimPulseDuration; otherwise 0}

Parameters
V_membrane (V) = -84.624 mV; C = 0.01 uF per mm2; g_Na = 0.04 mS per mm2; E_Na = 50 mV; g_Nac = 3e-05 mS per mm2; m = 0.011; V_sodium_current_m_gate (V) mV; time_sodium_current_m_gate (time) ms; h = 0.988; V_sodium_current_h_gate (V) mV; time_sodium_current_h_gate (time) ms; j = 0.975
V_sodium_current_j_gate (V) mV; time_sodium_current_j_gate (time) ms; g_s = 0.0009 mS per mm2; Cai = 0.0001 concentration units; d = 0.003; V_slow_inward_current_d_gate (V) mV; time_slow_inward_current_d_gate (time) ms; f = 0.994; V_slow_inward_current_f_gate (V) mV; time_slow_inward_current_f_gate (time) ms; x1 = 0.0001; V_time_dependent_outward_current_x1_gate (V) mV
time_time_dependent_outward_current_x1_gate (time) ms; IstimStart = 10 ms; IstimEnd = 50000 ms; IstimAmplitude = 0.5 uA per mm2; IstimPeriod = 1000 ms; IstimPulseDuration = 1 ms

This is Beeler1977_Ventricular_Myocardial_Fiber_AP (BioModels MODEL7889395724).

Publication: PMID 874889

This is the model described in the article:
Reconstruction of the action potential of ventricular myocardial fibres.
Beeler GW, Reuter H. J Physiol. 1977 Jun;268(1):177-210. Pubmed ID: 874889 , full text at PubMed central (PMCID:PMC1283659).
Abstract:
1. A mathematical model of membrane action potentials of mammalian ventricular myocardial fibres is described. The reconstruction model is based as closely as possible on ionic currents which have been measured by the voltage-clamp method.
2. Four individual components of ionic current were formulated mathematically in terms of Hodgkin-Huxley type equations. The model incorporates two voltage- and time-dependent inward currents, the excitatory inward sodium current, i(Na), and a secondary or slow inward current, i(s), primarily carried by calcium ions. A time-independent outward potassium current, i(K1), exhibiting inward-going rectification, and a voltage- and time-dependent outward current, i(x1), primarily carried by potassium ions, are further elements of the model.
3. The i(Na) is primarily responsible for the rapid upstroke of the action potential, while the other current components determine the configuration of the plateau of the action potential and the re-polarization phase. The relative importance of inactivation of i(s) and of activation of i(x1) for termination of the plateau is evaluated by the model.
4. Experimental phenomena like slow recovery of the sodium system from inactivation, frequency dependence of the action potential duration, all-or-nothing re-polarization, membrane oscillations are adequately described by the model.
5. Possible inadequacies and shortcomings of the model are discussed.
This model was taken from the CellML repository and automatically converted to SBML.
The original model was: Beeler, Reuter, 1977 version 8
The original CellML model was created and curated by:
Catherine May Lloyd
c.lloyd(at)auckland.ac.nz
University of Auckland, Auckland Bioengineering Institute